Signaling events mediated by PTP1B
Signed pathway graph from NCI-PID. Organism: Homo sapiens.

- Jak2/Leptin Receptor represses transcription of (-) SOCS3
- Prolactin Receptor/Prolactin activates or gives rise to (+) JAK2
- Prolactin Receptor/Prolactin activates transcription of (+) CSN2
- CAPN1 activates or gives rise to (+) PTPN1
- CSK activates or gives rise to (+) SRC
- FCGR2A activates or gives rise to (+) LAT
- FER activates or gives rise to (+) PTPN1
- H2O2 activates or gives rise to (+) PTPN1
- NADPH activates or gives rise to (+) PTPN1
- NOX4 activates or gives rise to (+) PTPN1
- RHOA activates or gives rise to (+) PTPN1
- SPRY2 activates or gives rise to (+) PTPN1
- Src Family Kinases activates or gives rise to (+) TRPV6
- TXN activates or gives rise to (+) PTPN1
- YBX1 activates transcription of (+) PTPN1
- alphaIIb/beta3 Integrin activates or gives rise to (+) PTPN1
- JAK2 activates or gives rise to (+) STAT5A; STAT5B
- JAK2 promotes (+) negative regulation of transcription (process)
- EGF/EGFR activates or gives rise to (+) CAV1; EGF/EGFR; PTPN1
- PTPN1 activates or gives rise to (+) PDGFB-D/PDGFRB; CSF1/CSF1R; Insulin Receptor/Insulin; EGF/EGFR; Jak2/Leptin Receptor/Leptin; PTPN1; STAT5A; SRC; DOK1; TYK2; STAT5B; JAK2; CAV1; LAT
- PTPN1 inhibits (-) PI3K
- PTPN1 represses transcription of (-) CSN2
- PTPN1 suppresses (-) cell migration (process)
- PTP1B/AKT1 is a complex of AKT1, PTPN1
- PTP1B/AKT1 inhibits (-) Insulin Receptor/Insulin
- Insulin Receptor/Insulin activates or gives rise to (+) PI3K; Insulin Receptor/Insulin; DOK1; PTPN1; CAV1
- Insulin Receptor/Insulin/IRS1 is a complex of SHC1, IRS1, Insulin Receptor/Insulin
- Insulin Receptor/Insulin/Shc is a complex of SHC1, IRS1, Insulin Receptor/Insulin
- PTP1B/p130 Cas is a complex of PTPN1, p130 Cas
- p130 Cas/Crk is a complex of PTP1B/p130 Cas, PTPN1, CRK, p130 Cas
- PTP1B/IRS1/GRB2 is a complex of GRB2, PTPN1, IRS1
- PTP1B/N-cadherin is a complex of CDH2, PTPN1
- p210 bcr-abl/Grb2 is a complex of PTPN1, GRB2, p210 bcr-abl
- p210 bcr-abl/Grb2 promotes (+) Ras protein signal transduction (process)
- p210 bcr-abl/PTP1B is a complex of PTPN1, GRB2, p210 bcr-abl
- p210 bcr-abl/PTP1B suppresses (-) Ras protein signal transduction (process)
- SRC activates or gives rise to (+) CAV1
- CAT1/PTP1B is a complex of PTPN1, TRPV6
- CSF1/CSF1R activates or gives rise to (+) CSF1/CSF1R
- PDGFB-D/PDGFRB activates or gives rise to (+) PDGFB-D/PDGFRB; DOK1
- Jak2/Leptin Receptor/Leptin is a complex of SOCS3, LEP, Jak2/Leptin Receptor
- Jak2/Leptin Receptor/Leptin activates or gives rise to (+) Jak2/Leptin Receptor/Leptin
- STAT3 (dimer) is a complex of Jak2/Leptin Receptor/Leptin, STAT3
- STAT3 (dimer) activates transcription of (+) SOCS3

Genes (34): AKT1, CAPN1, CAV1, CDH2, CRK, CSF1, CSF1R, CSK, CSN2, DOK1, EGF, EGFR, FCGR2A, FER, GRB2, IRS1, JAK2, LAT, LEP, NOX4, PDGFRB, PTPN1, RHOA, SHC1, SOCS3, SPRY2, SRC, STAT3, STAT5A, STAT5B, TRPV6, TXN, TYK2, YBX1